CLT-003 inhibition of HIF-1A translation by blocking the PI3K/AKT/mTOR axis
CLT-003 exerts anti-tumor activity in pancreatic cancer by blocking the PI3K/AKT/HIF-1α pathway. Chao Xu, et al. Cancer Biol Med. 2025 Dec 15;22(12). PMC12724302, F7

Schematic representation of CLT-003 inhibition of HIF-1α translation by blocking the PI3K/AKT/mTOR axis. (Left panel) In the absence of CLT-003, activation of the receptor tyrosine kinase by a ligand leads to the activation of PI3K/AKT, which in turn activates mTORC1/2. This activation promotes the translation of HIF-1α mRNA into HIF-1α protein, which then dimerizes with HIF-1β to form the active HIF-1 complex, initiating transcription of target genes. (Right panel) In the presence of CLT-003, the CLT-003 inhibits the PI3K/AKT pathway, thereby blocking the activation of mTORC1/2. This inhibition prevents the translation of HIF-1α mRNA, reducing the levels of HIF-1α protein and consequently the formation of the active HIF-1 complex, which leads to decreased transcription of target genes. PI3K, phosphatidylinositol-4,5-bisphosphate 3-kinase; AKT, protein kinase B; mTOR, mammalian target of rapamycin; HIF; hypoxia-inducible factor; black arrows indicate pathway activation and red cross indicates pathway inhibition

Automatic matches of the figure's words to Mus musculus gene names (unchecked): kkt, Mt2, Hif1a
